Cell cycle kinase complex CDC2

Organism: Homo sapiens

Subunits:
G2/mitotic-specific cyclin-B1 (CCNB1, UniProt P14635). Essential for the control of the cell cycle at the G2/M (mitosis) transition.
G2/mitotic-specific cyclin-B2 (CCNB2, UniProt O95067). Essential for the control of the cell cycle at the G2/M (mitosis) transition.
G1/S-specific cyclin-D1 (CCND1, UniProt P24385). Regulatory component of the cyclin D1-CDK4 (DC) complex that phosphorylates and inhibits members of the retinoblastoma (RB) protein family including RB1 and regulates the cell-cycle during G(1)/S transition. Phosphorylation of RB1 allows dissociation of the transcription factor E2F from the RB/E2F complex and the subsequent transcription of E2F target genes which are responsible for the progression through the G(1) phase. Hypophosphorylates RB1 in early G(1) phase. Cyclin D-CDK4 complexes are major integrators of various mitogenenic and antimitogenic signals. Also substrate for SMAD3, phosphorylating SMAD3 in a cell-cycle-dependent manner and repressing its transcriptional activity. Component of the ternary complex, cyclin D1/CDK4/CDKN1B, required for nuclear translocation and activity of the cyclin D-CDK4 complex. Exhibits transcriptional corepressor activity with INSM1 on the NEUROD1 and INS promoters in a cell cycle-independent manner.
Cell division protein kinase 1 (CDK1, UniProt P06493), EC 2.7.11.22; 2.7.11.23. Plays a key role in the control of the eukaryotic cell cycle. It is required in higher cells for entry into S-phase and mitosis. p34 is a component of the kinase complex that phosphorylates the repetitive C-terminus of RNA polymerase II
Cyclin-dependent kinase inhibitor 1 (CDKN1A, UniProt P38936). May be involved in p53/TP53 mediated inhibition of cellular proliferation in response to DNA damage. Binds to and inhibits cyclin-dependent kinase activity, preventing phosphorylation of critical cyclin-dependent kinase substrates and blocking cell cycle progression. Functions in the nuclear localization and assembly of cyclin D-CDK4 complex and promotes its kinase activity towards RB1. At higher stoichiometric ratios, inhibits the kinase activity of the cyclin D-CDK4 complex. Inhibits DNA synthesis by DNA polymerase delta by competing with POLD3 for PCNA binding (PubMed:11595739).
Proliferating cell nuclear antigen (PCNA, UniProt P12004)